A KEGG ortholog group

## Functional classification
KEGG Orthology (KO) > Not Included in Pathway or Brite > Unclassified: metabolism > Enzymes with EC numbers
Enzymes > 6. Ligases > 6.2  Forming carbon-sulfur bonds > 6.2.2  Amide-thiol ligases > 6.2.2.2  oxazoline synthase
Enzymes > 6. Ligases > 6.2  Forming carbon-sulfur bonds > 6.2.2  Amide-thiol ligases > 6.2.2.3  thiazoline synthase

This ortholog is oxazoline/thiazoline synthase.
KEGG ortholog K24411
Symbol: patD, lynD
EC: 6.2.2.2, 6.2.2.3

## Cross-references
COG: COG1944

## References
Ge Y et al. Insights into the Mechanism of the Cyanobactin Heterocyclase Enzyme. Biochemistry 58:2125-2132 (2019) PMID:30912640
Koehnke J et al. Structural analysis of leader peptide binding enables leader-free cyanobactin processing. Nat Chem Biol 11:558-563 (2015) PMID:26098679
